Pathway figure: Caspase-8 and FLIP regulate RIG-I/MDA5-induced innate immune host responses to picornaviruses
Paper: Caspase-8 and FLIP regulate RIG-I/MDA5-induced innate immune host responses to picornaviruses. Iwona A Buskiewicz, et al. Future Virol. ;7(12):1221-1236. PMC3595017, Figure 1
Possible Homo sapiens genes, matched automatically to the figure's text: MAVS, TRADD, IRF3, IRF7, TANK, FADD

Caption: RIG-I and MDA5 helicases are both represented in open conformation upon recognition of intracellular viral RNA, and MDA5 is shown to be interacting with the adaptor molecule MAVS at the mitochondrial outer membrane. The initiation of downstream signaling occurs via the recruitment of the regulatory proteins TRAF2 and 6, TRADD, FADD, RIP1 and caspase-8 to MAVS. This leads to the formation of the IKK complex, which in turn is responsible for the translocation of active NF-κB dimers into the nucleus and the subsequent production and secretion of proinflammatory cytokines. The branch of downstream signaling causing the activation and nuclear translocation of IRF3 and IRF7, which promote the induction of type I IFN, is thought to be regulated by TRAF3 protein binding to MAVS. Interference of this pathway by picornanaviruses is highlighted, with the name of the viral protease and virus involved in the red outlined rectangles. Virus-induced cleavage of proteins of interest is highlighted with a scissors icon (red: viral proteases; orange: host cell caspases). The scheme also depicts the possible regulatory roles of cellular FLIP isoforms on intersections of innate immune responses to picornavirus infection. We have adopted from Kemball et al. the hypothesis that during picornavirus infection mitochondria act as a bridge between the RIG-I pathway, the intravesicular TLR receptors and autophagy []. TLR3 is known to be a major player in innate responses to picornavirus infection, and has the ability to interact with TRIF, which in turn is known to recruit the ripoptosome – a cell-death inducing complex of RIP1, FADD, caspase-8 and cellular FLIP isoforms []. Although activation of the ripoptosome during any viral infection at TLR3 or any other organelle has yet to be shown, it is possible that the ripoptosome is connecting the innate responses with apoptosis and necroptosis [,]. Both caspase-8 and c-FLIP were shown to specifically regulate the formation and downstream signaling of the ripoptosome []. The caspase-8–c-FLIPL complex was shown to have enough catalytic activity to cleave the RIP1 kinase, thereby destabilizing the ripoptosome and suppressing necroptosis. By contrast, c-FLIPS, which lacks the caspase-8 activation domain, was shown to suppress the cleavage of RIP1, leading to its accumulation and the further induction of necroptosis. In the absence of any cellular FLIP, procaspase-8 homodimers within the ripoptosome could undergo activation by autoproteolysis and consequently induce apoptosis. Interestingly, c-FLIPS was also shown to downregulate the autophagosome formation [].C-FLIPL: Cellular FLIP homolog long form; C-FLIPS: Cellular FLIP homolog short form; CV: Coxsackievirus; HAV: Hepatitis A virus; HRV: Human rhinovirus; PV: Poliovirus; TLR: Toll-like receptor.
